Organism: Clostridium tetani E88
Source: RegPrecise 3
Regulator type: RNA regulatory element
Size: 1 genes in 1 operons
Method: comparative genomics reconstruction; positions are relative to the first gene's start codon

Regulated operons:
Operon leuS
  Element: ATGAAAAGCTATGAG... at -218 (score 123.2)
  leuS (CTC00337): Leucyl-tRNA synthetase (EC 6.1.1.4)

Regulon: T-box(Leu) regulon
Biological process: Amino acid metabolism
Effector: Leu-tRNA
Regulator family: RF00230
Regulog: T-box(Leu) - Clostridiaceae
